CNR1, cannabinoid receptor 1 (brain) (Macaca mulatta)

Lipid-related gene in the LIPID MAPS Proteome Database (LMP013929). Gene ID 574142. UniProt Q71SP5.

Alternate names: cannabinoid receptor 1; CB1; CB-R; cannabinoid receptor CB-1;
Map Location: chromosome:4
Function: Involved in cannabinoid-induced CNS effects. Acts by inhibiting adenylate cyclase. Could be a receptor for anandamide. Inhibits L-type Ca(2+) channel current (By similarity).
Ptm: Palmitoylation at Cys-415 is important for recruitment at both plasma membrane and lipid rafts.
Similarity: Belongs to the G-protein coupled receptor 1 family.
Subcellular Location: Cell membrane ; Multi-pass membrane protein
Subunit: Interacts (via C-terminus) with CNRIP1.
KEGG pathways: Neuroactive ligand-receptor interaction; Rap1 signaling pathway; Retrograde endocannabinoid signaling
GO function: cannabinoid receptor activity (ISS)
GO process: adenylate cyclase-modulating G-protein coupled receptor signaling pathway (ISS); cannabinoid signaling pathway (ISS)
GO component: integral component of membrane (IEA); plasma membrane (IEA)
Domains: Cannabinoid receptor family; Cannabinoid receptor type 1; G protein-coupled receptor, rhodopsin-like; GPCR, rhodopsin-like, 7TM